MNXR183667: abietadienol,NADPH:oxygen oxidoreductase (18-hydroxylating)

Reaction: abieta-7,13-dien-18,18-diol (MNXM3524) + Flavin (MNXM729101) + H2O (WATER) = Reduced flavin (MNXM728242) + abieta-7,13-dien-18-ol (MNXM731892) + O2 (MNXM735438)
Not balanced or not checked.

The same reaction in each source database:
- ModelSEED rxn40787 (abietadienol,NADPH:oxygen oxidoreductase (18-hydroxylating)): O2 + Abietol + Reduced flavin = H2O + H+ + Flavin + abietadiene-diol
